IPS 339
organism not stated, Comparative Toxicogenomics Database, MeSH C014898

IPS 339 results in decreased activity of protein:
- ADRB2 (PMID 6103674)
